achromobactin biosynthesis

Source: MetaCyc pathway diagram

Identifier: PWY-6574

Processes:
1. ser + citrate + ATP => AMP + O-citryl-L-serine + diphosphate
   catalysed by: achromobactin synthetase protein D
2. H+ + O-citryl-L-serine => O-citryl-ethanolamine + CO2
3. citrate + ATP + ethanolamine => diphosphate + O-citryl-ethanolamine + AMP
   catalysed by: AcsD
4. O-citryl-ethanolamine + L-2,4-diaminobutanoate + ATP => AMP + diaminobutyryl-citryl-ethanolamine + H+ + diphosphate
   catalysed by: AcsC
5. diaminobutyryl-citryl-ethanolamine + ATP + 2-oxoglutarate => H+ + AMP + diphosphate + diaminobutyryl-citryl-ethanolamino-α-ketoglutarate
   catalysed by: AcsA
6. 2-oxoglutarate + diaminobutyryl-citryl-ethanolamino-α-ketoglutarate + ATP => diphosphate + achromobactin + H+ + AMP
   catalysed by: AcsA
7. 2-oxoglutarate + diaminobutyryl-citryl-ethanolamine + ATP => α-ketoglutaryl-diaminobutyryl-citryl-ethanolamine + diphosphate + H+ + AMP
   catalysed by: AcsA
8. α-ketoglutaryl-diaminobutyryl-citryl-ethanolamine + ATP + 2-oxoglutarate => AMP + H+ + achromobactin + diphosphate
   catalysed by: AcsA
